Candidate Homo sapiens genes, from OCR of the figure and alias matching: STAM, ACADM, ACADS, PIM1, HADHB, CPT2, HSD17B4, HADH, XPR1, ECHS1

Caption: Leptin is a very important factor that links fatty acid β-oxidation with oocytes maturation. Differentially expressed genes between the control and rt-hLEP-injected groups from transcriptome and DGE analysis. The most important pathways related to fatty acid β-oxidation and oocytes maturation included JAK-STAT signalling pathway (A), fatty acid β-oxidation (B), progesterone-mediated oocyte maturation (C), oocyte meiosis signalling pathway (D). The map was drawn by ourselves based on KEGG databases and on studies by Kobayashi et al. [] and Collins et al. [] Genes with green or red background indicated the mRNA expression levels of rt-hLEP-injected fish were significantly lower or higher than those in the control, respectively (FDR ≤ 0.001, the absolute value of log2[Ratio] ≥1). Solid arrows means direct or known interaction. Dotted arrows means indirect link or unknown interaction.
Paper: Fatty Acid β-Oxidation Is Essential in Leptin-Mediated Oocytes Maturation of Yellow Catfish Pelteobagrus fulvidraco. Yu-Feng Song, et al. Int J Mol Sci. 2018 May;19(5):1457. PMC5983613, F5
Pathway figure: Leptin is a very important factor that links fatty acid Beta-oxidation with oocytes maturation
